mTORC2 controls cancer cell survival by modulating gluconeogenesis
mTORC2 controls cancer cell survival by modulating gluconeogenesis. MW Khan, et al. Cell Death Discov. 2015;1:15016. PMC4979518, F6a

mTOR-dependent PCK1 expression is associated with cancer cell survival. (a) mTOR-PCK1 subnetwork constructed from the KEGG pathways. Network consists of node as protein/gene (or complex) and edges are inhibition or activation connection. Differential expression information for (1) HCC, (2) RCC and (3) CC is provided above each node. Red represents upregulation, green represents downregulation and white represents no significant change or not found in this analysis. (b) Systematic representation gluconeogenesis pathway. Enzymes are marked in blue color and differential expression information for (1) HCC, (2) RCC and (3) CC is provided above each gene. Red represents upregulation, green represents downregulation and white represents no significant change or not found in this analysis. Reaction colored in red are rate-limiting steps in the pathway. (c) Different cancer cell lines, HCC (HepG2, HuH7), RCC (SK-RC-45, SK-RC-26B), CC (HCT116, SW480), lung carcinoma (H1299), breast cancer (MCF7), gastric adenocarcinoma (AGS) and leukemia (K562), were treated with torin1 for 24 h and the cell lysates were analyzed by immunoblotting for PEPCK. β-Actin serves as a loading control. (d) Cell lines were treated with torin1 for 24 h and total RNA was extracted for determining the expression levels of PCK1. (e) All cell lines were treated with torin1 for 24 h and apoptosis induction was measured using Annexin V/PI by flow cytometry as described in Materials and Methods. (f) Correlation plot for fold increase in PCK1 RNA expression and fold increase in cell death upon torin1 treatment. (g) Schematic representation of hypothesis. Cancer cells downregulate gluconeogenic program to use glucose via the shunt pathways. mTOR blockade induces nuclear localization of FoxO leading to the upregulation of PCK1 and inhibition in cancer cell proliferation and survival. All panels: n≥3, *P<0.05, **P<0.01 compared with Con cells.

Automatic matches of the figure's words to Homo sapiens gene names (unchecked): FABP1, STAT3, CSNK1A1, KRT1, CSNK1A1L, PRMT1, PRKAA1, PRKAA2, PRKAB1, PRKAB2, PRKAG1, PRKAG2, PRKAG3, RXRA, MLST8, MTOR, FOXO1, FOXO3, FOXO4, FOXO6, AKT1, AKT2, AKT3, PCK2, PCK1, RICTOR, TSC1, CCL26, TSC2, AKT1S1, MAPK1, CDK2, CHUK, SGK1, HYCC1, RHEB, RHEBP1, XRCC1, PBRM1, CXCR1, G6PC1, GPI, GNPDA1, FBP1, FBP2, KHSRP, PCNX4, ALDOA, ALDOB, GAPDH, GAPDHP44, WDTC1, PGK1, PGK2, PGK1P2, ATP8A2, PGAM1, PGAM4, PGAM2, ENO1, ENO2, ENO3, PAEP, PREP, PTPN22, SLC25A1, RPTOR, MAPKAP1
